A KEGG ortholog group

Reactions catalysed:
- CTP + 2-Aminoethylphosphonate <=> Diphosphate + CMP-2-aminoethylphosphonate (R04247)

Pathways:
- Phosphonate and phosphinate metabolism (map00440)
- Metabolic pathways (map01100)

The ortholog described above: (2-aminoethyl)phosphonate cytidylyltransferase
KEGG ortholog K25574
Symbol: pntC
EC: 2.7.7.107
